An enzyme

[Reaction]
- L-lysine + NADPH + H+ + O2 = N6-hydroxy-L-lysine + NADP+ + H2O

[Reactions in KEGG]
- L-Lysine + Oxygen + NADPH + H+ <=> N6-Hydroxy-L-lysine + NADP+ + H2O (R00448)

[Substrates]
- L-lysine; NADPH; H+; O2

[Products]
- N6-hydroxy-L-lysine; NADP+; H2O

[Pathways]
- Biosynthesis of various other secondary metabolites (map00997)
- Metabolic pathways (map01100)
- Biosynthesis of secondary metabolites (map01110)
- Microbial metabolism in diverse environments (map01120)

The enzyme described above: L-lysine N6-monooxygenase (NADPH)
EC 1.14.13.59
Class: Oxidoreductases > Acting on paired donors, with incorporation or reduction of molecular oxygen > With NADH or NADPH as one donor, and incorporation of one atom of oxygen into the other donor
Systematic name: L-lysine,NADPH:oxygen oxidoreductase (6-hydroxylating)
Also called: lysine N6-hydroxylase; L-lysine 6-monooxygenase (NADPH) (ambiguous)

[Comment]
- A flavoprotein (FAD). The enzyme from strain EN 222 of Escherichia coli is highly specific for L-lysine; L-ornithine and L-homolysine are, for example, not substrates.

[Orthologs]
- lysine N6-hydroxylase (iucD, K03897)

[History]
- EC 1.14.13.59 created 1999, modified 2001, modified 2012

[References]
- Plattner HJ et al. Isolation and some properties of lysine N6-hydroxylase from Escherichia coli strain EN222. Biol Met 2:1-5 (1989) PMID:2518519
- Macheroux P et al. FAD and substrate analogs as probes for lysine N6-hydroxylase from Escherichia coli EN 222. Eur J Biochem 213:995-1002 (1993) PMID:8504838
- Thariath AM et al. Physico-chemical characterization of a recombinant cytoplasmic form of lysine: N6-hydroxylase. Biochim Biophys Acta 1203:27-35 (1993) PMID:8218389
- de Lorenzo V et al. Aerobactin biosynthesis and transport genes of plasmid ColV-K30 in Escherichia coli K-12. J Bacteriol 165:570-8 (1986) PMID:2935523
- Marrone et al. Specificity of lysine:N-6-hydroxylase: A hypothesis for a reactive substrate intermediate in the catalytic mechanism. Bioorg Chem 24:401-406 (1996)
- Goh CJ et al. Studies on lysine:N6-hydroxylation by cell-free systems of Aerobacter aerogenes 62-1. Biochim Biophys Acta 990:240-5 (1989) PMID:2493814
